# Annexin A6 (gene ANXA6, UniProt P79134, BMDBP02772)

Organism: Bos taurus
Type: enzyme
General function: Involved in calcium ion binding
Specific function: May associate with CD21. May regulate the release of Ca(2+) from intracellular stores.

## Associated metabolites
Calcium